Stress hormones on the immune system
Chronic Stress Promotes Cancer Development. Shirui Dai, et al. Front Oncol. 2020;10:1492. PMC7466429, F3

Effects of stress hormones on the immune system. Stress hormones stimulate pro-tumorigenic immune cells to produce IL-6, IL-10, and other cytokines, and activate the COX-2/PGE2 pathway to produce VEGF, which together affect the tumor microenvironment to suppress tumor immunity. The decrease in IL-12 and the increase in IL-10 lead to selective Th1 inhibition, thereby suppressing the CTL-mediated cellular immunity and interferon production.

Candidate Homo sapiens genes, from OCR of the figure and alias matching: TNF, MT-CO2, APC
